TES1, Tes1p (Saccharomyces cerevisiae S288c)
============================================

Lipid-related gene in the LIPID MAPS Proteome Database (LMP007060). Gene ID 853477. UniProt P41903.

Synonyms: PTE1
EC Number: 3.1.2.2
Catalytic Activity: Palmitoyl-CoA + H(2)O = CoA + palmitate.
Function: Acyl-CoA thioesterases are a group of enzymes that catalyze the hydrolysis of acyl-CoAs to the free fatty acid and coenzyme A (CoASH), providing the potential to regulate intracellular levels of acyl-CoAs, free fatty acids and CoASH.
Similarity: Belongs to the C/M/P thioester hydrolase family
Similarity: Belongs to the C/M/P thioester hydrolase family. {ECO:0000305}.
Subcellular Location: Peroxisome.
KEGG pathways: Biosynthesis of secondary metabolites; Biosynthesis of unsaturated fatty acids; Fatty acid elongation; Metabolic pathways
BioCyc pathways: docosahexanoate biosynthesis I; oleate beta-oxidation (thioesterase-dependent); oleate beta-oxidation (thioesterase-dependent, yeast)
Reactome pathways: alpha-linolenic acid (ALA) metabolism; alpha-linolenic (omega3) and linoleic (omega6) acid metabolism; Beta-oxidation of pristanoyl-CoA; Beta-oxidation of very long chain fatty acids; Bile acid and bile salt metabolism; Metabolism; Metabolism of lipids and lipoproteins; Peroxisomal lipid metabolism; Synthesis of bile acids and bile salts; Synthesis of bile acids and bile salts via 7alpha-hydroxycholesterol
GO function: acyl-CoA hydrolase activity (IDA); carboxylic ester hydrolase activity (IEA); palmitoyl-CoA hydrolase activity (IEA)
GO process: acyl-CoA metabolic process (IEA); fatty acid beta-oxidation (IMP); fatty acid oxidation (IMP)
GO component: peroxisome (IDA)
Domains: Acyl-CoA thioesterase; Acyl_CoA_thio_II_dom; HotDog domain